MNXR160765: Phosphatidylinositol 3-kinase (16:0/20:5(5Z,8Z,11Z,14Z,17Z))

Reaction: Phosphatidylinositol(16:0/20:5(5Z,8Z,11Z,14Z,17Z)) (MNXM1093611) + ATP (MNXM3) = 1-Phosphatidyl-1D-myo-inositol 3-phosphate(16:0/20:5(5Z,8Z,11Z,14Z,17Z)) (MNXM1093631) + ADP (MNXM40333)
Not balanced or not checked.
Compounds:
- Phosphatidylinositol(16:0/20:5(5Z,8Z,11Z,14Z,17Z)) (MNXM1093611; biggM:pail160205n3)
- ATP (MNXM3; chebi:30616), C10H12N5O13P3, charge -4, SMILES NC1=NC=NC2=C1N=CN2[C@@H]1O[C@H](COP(=O)([O-])OP(=O)([O-])OP(=O)([O-])[O-])[C@@H](O)[C@H]1O
- 1-Phosphatidyl-1D-myo-inositol 3-phosphate(16:0/20:5(5Z,8Z,11Z,14Z,17Z)) (MNXM1093631; biggM:pail3p160205n3)
- ADP (MNXM40333; chebi:456216), C10H12N5O10P2, charge -3, SMILES NC1=NC=NC2=C1N=CN2[C@@H]1O[C@H](COP(=O)([O-])OP(=O)([O-])[O-])[C@@H](O)[C@H]1O

The same reaction in each source database:
- BiGG PIP3K_PALM_EPA_c (Phosphatidylinositol 3-kinase (16:0/20:5(5Z,8Z,11Z,14Z,17Z))): ADP C10H12N5O10P2 + H+ + 1-Phosphatidyl-1D-myo-inositol 3-phosphate(16:0/20:5(5Z,8Z,11Z,14Z,17Z)) = ATP C10H12N5O13P3 + Phosphatidylinositol(16:0/20:5(5Z,8Z,11Z,14Z,17Z))
